1-Epideacetylbowdensine
KEGG compound C12169

[Properties]
  Formula: C19H23NO6
  Exact mass: 361.1525
  Mol weight: 361.39

[Cross-references]
  PubChem: 14316
  KNApSAcK: C00027707
  NIKKAJI: J791.703A
